1,2,3,4,7,8-hexachlorodibenzodioxin
Danio rerio, Comparative Toxicogenomics Database, MeSH C078219

1,2,3,4,7,8-hexachlorodibenzodioxin results in increased expression of mRNA:
- cyp1a (PMID 11337868)
